Type: protein
Organism: Homo sapiens

Curated causal relations that act on it:
1. NRF1 (Nuclear respiratory factor 1) increases the expression of [this protein] by transcriptional regulation (indirect).
  Evidence (PMID 20724482; Homo sapiens): Overexpression of NRF-1 or a constitutively active NRF-1 VP-16 construct resulted in increased reporter activity and PCFT mRNA levels. These novel findings identify NRF-1 as a major inducible transcriptional regulator of PCFT gene expression.

Regulated entity: SLC46A1
Identifier: Q96NT5
Protein name: Proton-coupled folate transporter